Target: ribosomal protein S6 kinase A6
Class: enzyme
Family: RSK subfamily
Genes: human RPS6KA6; mouse Rps6ka6; rat Rps6ka6

Ligands:
AT-9283 (inhibitor, inhibition; pIC50 7.5-8.0; human; PMID 19143567)
BAY-985 (inhibitor, inhibition; pIC50 6.6; human; PMID 31859507)
BI-D1870 (inhibitor, inhibition, family selective; pIC50 7.8; human; PMID 17040210)
compound 25b [PMID: 22564207] (inhibitor, inhibition; pIC50 7.7; human; PMID 22564207)
compound 39 [PMID: 40643363] (inhibitor, inhibition; pIC50 5.5; human; PMID 40643363)